One subsystem of Curated model of A. baumannii AB0057 (BioModels MODEL2406250011), a genome-scale metabolic model of Acinetobacter baumannii AB0057: 7 reactions and 7 genes.

- Nicotinamide adenine dinucleotide - reduced + 2 Nitric oxide + 2 O2 -> proton + Nicotinamide adenine dinucleotide + 2 Nitrate in the cytoplasm. Nitric oxide dioxygenase (EC 1.14.12.17), encoded by g.1744.peg.2519.
- 2 proton [cytoplasm] + Nitrate [cytoplasm] + Ubiquinol-8 [cytoplasm] -> Water [cytoplasm] + 2 proton [extracellular] + Nitrite [cytoplasm] + Ubiquinone-8 [cytoplasm]. Nitrate reductase (Ubiquinol-8) (EC 1.7.99.4), encoded by g.1744.peg.1362 or g.1744.peg.1071.
- 2 proton [cytoplasm] + Menaquinol 8 [cytoplasm] + Nitrate [cytoplasm] -> Water [cytoplasm] + 2 proton [extracellular] + Menaquinone 8 [cytoplasm] + Nitrite [cytoplasm]. Nitrate reductase (Menaquinol-8) (EC 1.7.99.4), encoded by g.1744.peg.1535 or g.1744.peg.1362 or g.1744.peg.1071.
- proton + Nicotinamide adenine dinucleotide - reduced + Nitrate -> Water + Nicotinamide adenine dinucleotide + Nitrite in the cytoplasm. Nitrate reductase (NADH) (EC 1.7.1.1, 1.7.1.2), encoded by 480119.5.peg.2271 and 480119.5.peg.2273.
- proton + Nicotinamide adenine dinucleotide phosphate - reduced + Nitrate -> Water + Nicotinamide adenine dinucleotide phosphate + Nitrite in the cytoplasm. nitrate reductase NADPH (EC 1.7.1.3), encoded by 480119.5.peg.2271 and 480119.5.peg.2273.
- Nicotinamide adenine dinucleotide phosphate - reduced + 2 Nitric oxide + 2 O2 -> proton + Nicotinamide adenine dinucleotide phosphate + 2 Nitrate in the cytoplasm. Nitric oxide dioxygenase (EC 1.14.12.17), encoded by g.1744.peg.2519.
- Water + 2 proton + (-)-Ureidoglycolate -> carbon dioxide + glyoxylate + 2 Ammonium in the cytoplasm. Ureidoglycolate hydrolase (EC 3.5.3.19, 3.5.1.116), encoded by g.1744.peg.2221.

Genes: g.1744.peg.1362, g.1744.peg.1071, g.1744.peg.1535, g.1744.peg.2519, 480119.5.peg.2271, 480119.5.peg.2273, g.1744.peg.2221

Subsystem: Nitrogen metabolism